Left side:
- 3 x malonyl-CoA [malonyl-CoA(5−)]: CHEBI:57384; formula C24H33N7O19P3S, charge -5; SMILES CC(C)(COP(=O)([O-])OP(=O)([O-])OC[C@H]1O[C@@H](n2cnc3c(N)ncnc32)[C@H](O)[C@@H]1OP(=O)([O-])[O-])[C@@H](O)C(=O)NCCC(=O)NCCSC(=O)CC(=O)[O-]
- 3 x H(+) [hydron]: CHEBI:15378; formula H, charge 1; SMILES [H+]
- acetyl-CoA [acetyl-CoA(4−)]: CHEBI:57288; formula C23H34N7O17P3S, charge -4; SMILES CC(=O)SCCNC(=O)CCNC(=O)[C@H](O)C(C)(C)COP(=O)([O-])OP(=O)([O-])OC[C@H]1O[C@@H](n2cnc3c(N)ncnc32)[C@H](O)[C@@H]1OP(=O)([O-])[O-]
- AH2 [hydrogen donor]: CHEBI:17499; formula H2R, charge 0; SMILES [H]*[H]
Right side:
- orsellinaldehyde [2,4-dihydroxy-6-methylbenzaldehyde]: CHEBI:155863; formula C8H8O3, charge 0; SMILES Cc1cc(O)cc(O)c1C=O
- A [hydrogen acceptor]: CHEBI:13193; formula R, charge 0; SMILES *
- H2O [water]: CHEBI:15377; formula H2O, charge 0; SMILES O
- 3 x CO2 [carbon dioxide]: CHEBI:16526; formula CO2, charge 0; SMILES O=C=O
- 4 x CoA [coenzyme A(4−)]: CHEBI:57287; formula C21H32N7O16P3S, charge -4; SMILES CC(C)(COP(=O)([O-])OP(=O)([O-])OC[C@H]1O[C@@H](n2cnc3c(N)ncnc32)[C@H](O)[C@@H]1OP(=O)([O-])[O-])[C@@H](O)C(=O)NCCC(=O)NCCS
Reaction SMILES (left to right): CC(C)(COP(=O)([O-])OP(=O)([O-])OC[C@H]1O[C@@H](N2C=NC3=C2N=CN=C3N)[C@H](O)[C@@H]1OP(=O)([O-])[O-])[C@@H](O)C(=O)NCCC(=O)NCCSC(=O)CC(=O)[O-].CC(C)(COP(=O)([O-])OP(=O)([O-])OC[C@H]1O[C@@H](N2C=NC3=C2N=CN=C3N)[C@H](O)[C@@H]1OP(=O)([O-])[O-])[C@@H](O)C(=O)NCCC(=O)NCCSC(=O)CC(=O)[O-].CC(C)(COP(=O)([O-])OP(=O)([O-])OC[C@H]1O[C@@H](N2C=NC3=C2N=CN=C3N)[C@H](O)[C@@H]1OP(=O)([O-])[O-])[C@@H](O)C(=O)NCCC(=O)NCCSC(=O)CC(=O)[O-].CC(=O)SCCNC(=O)CCNC(=O)[C@H](O)C(C)(C)COP(=O)([O-])OP(=O)([O-])OC[C@H]1O[C@@H](N2C=NC3=C2N=CN=C3N)[C@H](O)[C@@H]1OP(=O)([O-])[O-].[H]*[H].[H+].[H+].[H+]>>[H]C(=O)C1=C(O)C=C(O)C=C1C.*.O=C=O.O=C=O.O=C=O.CC(C)(COP(=O)([O-])OP(=O)([O-])OC[C@H]1O[C@@H](N2C=NC3=C2N=CN=C3N)[C@H](O)[C@@H]1OP(=O)([O-])[O-])[C@@H](O)C(=O)NCCC(=O)NCCS.CC(C)(COP(=O)([O-])OP(=O)([O-])OC[C@H]1O[C@@H](N2C=NC3=C2N=CN=C3N)[C@H](O)[C@@H]1OP(=O)([O-])[O-])[C@@H](O)C(=O)NCCC(=O)NCCS.CC(C)(COP(=O)([O-])OP(=O)([O-])OC[C@H]1O[C@@H](N2C=NC3=C2N=CN=C3N)[C@H](O)[C@@H]1OP(=O)([O-])[O-])[C@@H](O)C(=O)NCCC(=O)NCCS.CC(C)(COP(=O)([O-])OP(=O)([O-])OC[C@H]1O[C@@H](N2C=NC3=C2N=CN=C3N)[C@H](O)[C@@H]1OP(=O)([O-])[O-])[C@@H](O)C(=O)NCCC(=O)NCCS.[H]O[H]
Status: approved, chemically balanced.

Enzymes curated in Swiss-Prot (1 proteins, 1 organisms):
- Aspergillus nidulans (strain FGSC A4 / ATCC 38163 / CBS 112.46 / NRRL 194 / M139) (Emericella nidulans): pkfA, Non-reducing polyketide synthase pkfA (Q5B8A0; physiological direction left-to-right; experimental; PMID:22510154)

Literature: PMID:22510154

These participants make up RHEA:64520: 3 malonyl-CoA + acetyl-CoA + AH2 + 3 H(+) = orsellinaldehyde + A + 3 CO2 + 4 CoA + H2O
